Relations of Homo sapiens ACBD3 in Comparative Toxicogenomics Database, through Pathway Commons
Pathway Commons computed the links between genes from records about chemicals. Many just mean that two genes share a chemical or a treatment in the cited papers.

ACBD3 has its expression controlled by ACBD3-AS1 [PMID 33656867].
ACBD3 is affected by 2,2',4,4'-Tetrabromodiphenyl ether [PMID 19095052]; 2,4,6-tribromophenol [PMID 31675489]; 4,4'-sulfonyldiphenol [PMID 34186270]; Arsenic [PMID 25304211]; Bisphenol B [PMID 34186270]; Enterolactone [PMID 19167446]; FR900359 [PMID 37730182]; Resveratrol [PMID 23557933]; aflatoxin B1 [PMID 30157460]; atrazine [PMID 22378314]; benzo[a]pyrene diol epoxide I [PMID 19150397, 20018196]; bisphenol A [PMID 34186270]; cobalt dichloride [PMID 19376846]; copper(II) sulfate [PMID 19549813]; coumarin [PMID 35688186]; coumestrol [PMID 19167446]; cyclosporin A [PMID 20106945, 25562108]; ethyl methanesulfonate [PMID 23649840]; hydrogen peroxide [PMID 20044591]; ivermectin [PMID 32959892]; methyl methanesulfonate [PMID 23649840, 26011545]; methylmercury chloride [PMID 28001369]; paracetamol [PMID 25704631]; phenobarbital [PMID 19159669, 23091169]; sunitinib [PMID 31533062].
ACBD3 is affected by testosterone enanthate [PMID 17440010]; tetrahydropalmatine [PMID 20109541]; thapsigargin [PMID 22378314]; tunicamycin [PMID 22378314]; vorinostat [PMID 27188386].